# APCS
Organism: Homo sapiens
Identifier: P02743
Protein name: Serum amyloid P-component

Regulation collected from pathway and interaction resources:
1. AR (Androgen receptor) regulates transcription of APCS [HTRIdb; PMID 20610535]
2. TP53 (Cellular tumor antigen p53) induces transcription of APCS [RegNetwork, TFactS, TRED, TRRUST, DoRothEA confidence A; PMID 15378026]
3. Binding partners, no direction known: APCS [DIP, HINT, HPRD, IntAct; PMID 19372378, 23850452, 10438598, 12126626, 16036920, 19011614, 21360619, 22396542, 25084341, 3029048, 3172210, 8114934, 9217261]; C4BPA [BioGRID, HPRD; PMID 12100475, 7592941]; CALU [HPRD, SPIKE; PMID 10631319, 16189514]; FCGR1A [HPRD, SPIKE; PMID 11359830, 16189514]; FCGR2B [HPRD, SPIKE; PMID 11359830, 16189514]; FCGR3A [HPRD, SPIKE; PMID 11359830, 16189514]

Intercellular roles and location: extracellular, intracellular, receptor, secreted, secreted receptor